Pathway figure: Multifaceted Roles of USP15 in Signal Transduction
Paper: The Multifaceted Roles of USP15 in Signal Transduction. Tanuza Das, et al. Int J Mol Sci. 2021 May;22(9):4728. PMC8125482, F3
Possible Homo sapiens genes, matched automatically to the figure's text: MTOR, MDM2, USP15

Caption: Regulation of p53 signaling by USP15. USP15 translation is upregulated by TGF-β through the PI3K/AKT pathway, which in turn increases the stabilization of p53 by its deubiquitination and activates p53 signaling. In another way, USP15 also promotes the ubiquitin-dependent degradation of p53 by deubiquitination and enhanced stabilization of the E3 ubiquitin ligase for p53, MDM2, resulting in the downregulation of p53 target gene expression [,].
